Model of Tat/Beta-catenin interaction in astrocytes
Human Immunodeficiency Virus Type 1 (HIV-1) Transactivator of Transcription through Its Intact Core and Cysteine-Rich Domains Inhibits Wnt/β-Catenin Signaling in Astrocytes: Relevance to HIV Neuropathogenesis. Lisa J. Henderson, et al. J Neurosci. 2012 Nov 14;32(46):16306-16313. PMC3508723, F8

Model of Tat/β-catenin interaction in astrocytes. β-Catenin and TCF-4 repress basal and Tat transactivation of the HIV LTR through distinct mechanisms and are in turn antagonized by HIV Tat. a, Under basal LTR activity (without significant Tat level), the TCF-4/β-catenin/SMAR1 complex represses LTR activity and transcription is low or silent. Low levels of Tat may be produced but are primarily retained in the cytoplasm by association with TCF-4. b, When β-catenin signaling is disrupted by proinflammatory mediators (IFN-γ) or any other signal that downregulates the β-catenin pathway, this complex is disrupted and LTR activity increases. Once the level of Tat reaches a certain threshold, Tat will (1) transactivate the HIV LTR by inducing chromatin remodeling and recruiting positive transcription elongation factor b (pTEFb), allowing for efficient viral replication; and (2) antagonize β-catenin signaling through mutual binding/inhibition with TCF-4 and enhanced degradation of β-catenin to maintain a permissive state for HIV replication. The broader biological consequences of productive infection in astrocytes include raising the CNS viral load and increasing production of neurotoxic HIV proteins (Tat, gp120, Vpr), potentially leading to neuronal injury and neuroinflammation.

Candidate Homo sapiens genes, from OCR of the figure and alias matching: IFNG, AXIN2, CTNNB1, SMAR
